LINC01162 (Homo sapiens): relations recorded in Comparative Toxicogenomics Database

LINC01162 is affected by Aflatoxin B2 alpha [PMID 30157460]; benzo[e]pyrene [PMID 30157460]; methapyrilene [PMID 30157460].